methylazoxymethanol
Rattus norvegicus, Comparative Toxicogenomics Database, MeSH C030667

Methylazoxymethanol results in decreased expression of protein:
- Ash2l (PMID 23932495)

Methylazoxymethanol results in decreased expression of mRNA:
- Gad1 (PMID 23932495)

Methylazoxymethanol affects the expression of protein:
- Kdm1a (PMID 23932495)

Methylazoxymethanol results in increased expression of protein:
- Kdm5c (PMID 23932495)

Effects on cell and tissue processes:
- methylazoxymethanol results in decreased histone H3-K4 trimethylation, in Brain, Astrocytes (PMID 23932495)
- methylazoxymethanol affects histone H3-K9 dimethylation, in Brain (PMID 23932495)
